Kel (MGI:MGI:1346053)
Organism: Mus musculus
Type: Gene Ontology causal activity model

Annotated activities:
- Kel has endopeptidase activity [PMID 11132157]
- Kel has metallopeptidase activity [PMID 19544475]
- Kel acts causally upstream of or within skeletal muscle fiber development [PMID 24405768]
- Kel acts causally upstream of or within intracellular magnesium ion homeostasis [PMID 23122227]
- Kel acts causally upstream of or within negative regulation of potassium ion transmembrane transport [PMID 19544475]
- Kel acts causally upstream of or within regulation of axon diameter (occurs in sciatic nerve) [PMID 24405768]
- Kel acts causally upstream of or within regulation of cell size (occurs in erythrocyte) [PMID 23122227]
- Kel acts causally upstream of or within myelination (occurs in spinal cord ventral horn) [PMID 24405768]
- Kel acts causally upstream of or within myelination (occurs in sciatic nerve) [PMID 24405768]
- Kel acts causally upstream of or within intracellular calcium ion homeostasis [PMID 23122227]
Other statements:
- Kel (located in membrane (part of erythrocyte)) [PMID 19544475]